3-chloro-D-alanine dehydrochlorinase
Rhea reaction RHEA:18873

Enzyme classification: EC 4.5.1.2, 3-chloro-D-alanine dehydrochlorinase
Equation: 3-chloro-D-alanine + H2O = pyruvate + chloride + NH4(+) + H(+)
Left side:
- 3-chloro-D-alanine [3-chloro-D-alanine zwitterion]: CHEBI:47291; formula C3H6ClNO2, charge 0; SMILES [NH3+][C@H](CCl)C(=O)[O-]
- H2O [water]: CHEBI:15377; formula H2O, charge 0; SMILES O
Right side:
- pyruvate: CHEBI:15361; formula C3H3O3, charge -1; SMILES CC(=O)C(=O)[O-]
- chloride: CHEBI:17996; formula Cl, charge -1; SMILES [Cl-]
- NH4(+) [ammonium]: CHEBI:28938; formula H4N, charge 1; SMILES [NH4+]
- H(+) [hydron]: CHEBI:15378; formula H, charge 1; SMILES [H+]
Reaction SMILES (left to right): [NH3+][C@H](CCl)C(=O)[O-].[H]O[H]>>[Cl-].CC(=O)C(=O)[O-].[H][N+]([H])([H])[H].[H+]
Status: approved, chemically balanced.
Gene Ontology function: GO:0019149 3-chloro-D-alanine dehydrochlorinase activity
Cross-references: MetaCyc 3-CHLORO-D-ALANINE-DEHYDROCHLORINASE-RXN; KEGG R01031
Comment: Multi-step reaction: RHEA:43032 + RHEA:40667 + RHEA:40671

Literature: PMID:3132906, PMID:6791643
